Organism: Mus musculus
Source: MouseCyc (gene list; steps from MetaCyc)

Genes (2): Cdo1, Csad

The pathway described above is: L-cysteine degradation VI

Identifier: CYSDEGRV-PWY
